FixJ regulon
Rhizobium sp. NGR234, RegPrecise 3

Biological process: Oxidative stress response
Effector: Oxygen
Regulator family: LuxR
Regulog: FixJ - Rhizobiales
Regulator type: Transcription factor
Regulation mode: activator
Size: 3 genes in 2 operons
Method: comparative genomics reconstruction; positions are relative to the first gene's start codon

Regulated operons:
Operon fixK
  Site: CTACGGGGAATCCCGCAA at -89 (score 4.5)
  fixK (NGR_b00800): Nitrogen fixation and oxygen response transcriptional regulator FixK, Crp family
Operon fixX-nifA
  Site: CTAAAGGGGAGCATTGAG at -18 (score 3.4)
  fixX (NGR_a01250): Ferredoxin-like protein
  nifA (NGR_a01260): Nitrogen fixation transcriptional regulator NifA, Fis family
